Caption: Figure created by the authors
Paper: Out of the Blue: Cyanosis and Methemoglobinemia in a Renal Transplant Patient Following Phenazopyridine Ingestion. Alexander Muacevic, et al. Cureus. 2025 Oct 17;17(10). PMC12620015, F2
Pathway figure: Out of the Blue: Cyanosis and Methemoglobinemia in a Renal Transplant Patient Following Phenazopyridine Ingestion
